RHEA:76243: a glycyl-glycyl-[protein] + H2O = N-terminal glycyl-[protein] + [protein]-C-terminal glycine

Left side:
- a glycyl-glycyl-[protein]: GENERIC:18656; reactive part a Gly-Gly residue (CHEBI:195192)
- H2O [water]: CHEBI:15377; formula H2O, charge 0; SMILES O
Right side:
- N-terminal glycyl-[protein]: GENERIC:12666; reactive part a N-terminal Gly residue (CHEBI:64723)
- [protein]-C-terminal glycine: GENERIC:15093; reactive part C-terminal glycine residue (CHEBI:83148)
Reaction SMILES (left to right): *NCC(=O)NCC(*)=O.[H]O[H]>>*C(=O)C[NH3+].*NCC(=O)[O-]
Status: approved, chemically balanced.

Enzymes curated in Swiss-Prot (3 proteins, 3 organisms):
- Cochliobolus carbonum (strain 26-R-13) (Maize leaf spot fungus) (Bipolaris zeicola): COCCADRAFT_88813, Polyglycine hydrolase (W6YKT9; experimental; PMID:21453431, PMID:24627966, PMID:25966977, PMID:36762862)
- Epicoccum sorghinum (Endophyte fungus) (Phoma sorghina): Polyglycine hydrolase (A0A0A7LRQ7; experimental; PMID:24627966, PMID:25966977, PMID:35240278, PMID:36762862)
- Fusarium vanettenii (strain ATCC MYA-4622 / CBS 123669 / FGSC 9596 / NRRL 45880 / 77-13-4) (Fusarium solani subsp. pisi): NECHADRAFT_40822, Polyglycine hydrolase (C7YS44; experimental; PMID:35240278, PMID:36762862)

Literature: PMID:36762862, PMID:25966977
